Phthalate 3,4-cis-dihydrodiol (cpd19580) in ModelSEED biochemistry

formula C8H6O6, charge -2, mass 200.0; SMILES O=C([O-])C1=C(C(=O)[O-])[C@@H](O)[C@@H](O)C=C1; InChIKey SBNAJYFFJXNDIG-NJGYIYPDSA-L

Synonyms: cis-3,4-dihydroxycyclohexa-1(6),2-diene-1,2-dicarboxylate; phthalate-3,4-cis-dihydrodiol

KEGG C18314; MetaCyc CIS-34-DIHYDROXYCYCLOHEXA-162-DIENE-

Formed in:
- NADH + O2 + H+ + Phthalate => NAD + Phthalate 3,4-cis-dihydrodiol (rxn16089, EC 1.14.12.-)
Consumed in:
- NAD + Phthalate 3,4-cis-dihydrodiol <=> NADH + H+ + 3,4-Dihydroxyphthalate (rxn16090, EC 1.3.1.-)